A lipid-related gene of Rattus norvegicus (LIPID MAPS Proteome Database).

EC Number: 2.8.1.8
Catalytic Activity: Protein N(6)-(octanoyl)lysine + 2 sulfur- (sulfur carrier) + 2 S-adenosyl-L-methionine = protein N(6)- (lipoyl)lysine + 2 (sulfur carrier) + 2 L-methionine + 2 5'- deoxyadenosine.
Cofactor: Name=[4Fe-4S] cluster; Xref=ChEBI:CHEBI:49883; Evidence= ; Note=Binds 2 [4Fe-4S] clusters per subunit. One cluster is coordinated with 3 cysteines and an exchangeable S-adenosyl-L- methionine. ;
Function: Catalyzes the radical-mediated insertion of two sulfur atoms into the C-6 and C-8 positions of the octanoyl moiety bound to the lipoyl domains of lipoate-dependent enzymes, thereby converting the octanoylated domains into lipoylated derivatives
Pathway: Protein modification; protein lipoylation via endogenous pathway; protein N(6)-(lipoyl)lysine from octanoyl-[acyl-carrier- protein]: step 2/2
Similarity: Belongs to the radical SAM superfamily. Lipoyl synthase family
Subcellular Location: Mitochondrion {ECO:0000255 HAMAP- Rule:MF_03123}.
KEGG pathways: Lipoic acid metabolism; Metabolic pathways
GO function: 4 iron, 4 sulfur cluster binding (IEA); lipoate synthase activity (IEA); metal ion binding (IEA)
GO process: inflammatory response (IEA); neural tube closure (IEA); protein lipoylation (IEA); response to lipopolysaccharide (IEA); response to oxidative stress (IEA)
GO component: mitochondrion (IEA)
Domains: Aldolase-type TIM barrel; Elongator protein 3/MiaB/NifB; Lipoyl synthase; Radical SAM

This is Lias, lipoic acid synthetase (Rattus norvegicus).